EC 3.2.1.33: amylo-alpha-1,6-glucosidase (BRENDA) (part 2 of 3)
Reaction: 6-O-alpha-D-glucosyl cyclomaltoheptaose + H2O = D-glucose + cyclomaltoheptaose

Protein in Saccharomyces cerevisiae: D-346, ATCC 56960 [Tabata 1992]; baker's yeast [Lee 1972, Huijing 1970, Lee 1970, Ryman 1971]; studied in [Lee 1973a, Lee 1973b, Manners 1971, Yanase 2002, Teste 2000, Nakayama 2001, Min-Ho 2014]; expression in Escherichia coli [Nakayama 2000]
Natural substrates and products in Saccharomyces cerevisiae: glycogen phosphorylase-limit dextrin + H2O -> ? (phi-dextrin) [Lee 1972, Lee 1973b]; glycogen debranching system may be regarded as an integral part of the overall phosphorolytic pathway for the degradation of glycogen [Lee 1972]; glycogen phosphorylase-limit dextrin + H2O -> ? [Lee 1970]; in vivo degradation of glycogen requires the presence of both glycogen hydrolase and the enzyme [Teste 2000]
Substrates and products in Saccharomyces cerevisiae: 6-O-alpha-D-glucosyl cyclodextrin + H2O -> D-glucose + cyclodextrin [Tabata 1992]; 6-O-alpha-D-glucosyl cyclomalto-octaose + H2O -> D-glucose + cyclomalto-octaose [Tabata 1992]; 6-O-alpha-D-glucosyl cyclomaltoheptaose + H2O -> D-glucose + cyclomaltoheptaose [Tabata 1992]; 6-O-alpha-D-glucosyl cyclomaltohexaose + H2O -> D-glucose + cyclomaltohexaose (poor substrate) [Tabata 1992]; 6-O-alpha-maltotetraosyl cyclomaltoheptaose + H2O -> ? (poor substrate) [Tabata 1992]; 6-O-alpha-maltotriosyl cyclomaltoheptaose + H2O -> ? (poor substrate) [Tabata 1992]; glycogen phosphorylase-limit dextrin + H2O <=> limit dextrin + D-glucose [Tabata 1992, Manners 1971, Lee 1970, Ryman 1971]; 6-O-alpha-maltosyl cyclomaltoheptaose: not a substrate [Tabata 1992]; alpha-(1-6)-glucosyl cyclohexaamylose + H2O <=> cyclohexaamylose + D-glucose (6-alpha-glucosyl alpha-Schardinger dextrin, cyclodextrin) [Lee 1972, Manners 1971, Ryman 1971]; alpha-(1-6)-glucosyl cyclohexaamylose + H2O <=> cyclohexaamylose + D-glucose (6-alpha-glucosyl alpha-Schardinger dextrin, cyclodextrin; product: alpha-Schardinger dextrin) [Lee 1972, Lee 1970]; alpha-dextrin + H2O -> alpha-dextrin + D-glucose [Lee 1972, Manners 1971]; amylopectin + H2O -> amylopectin + D-glucose (slowly hydrolyzed) [Lee 1972]; amylopectin + H2O -> amylopectin + D-glucose (slowly hydrolyzed; product: partially debranched) [Lee 1972]; amylopectin + H2O -> amylopectin + D-glucose (phi-dextrin, beta-dextrin and phi-beta-dextrin from amylopectin; product: partially debranched) [Lee 1972]; amylose + H2O <=> ? [Lee 1972, Lee 1973b]; beta-amylase limit dextrin + H2O <=> limit dextrin + D-glucose (beta-dextrin) [Lee 1972, Lee 1973b]; D-glucose + maltooligosaccharide <=> maltooligosaccharide (product: branched) [Lee 1972]; glycogen + H2O <=> glycogen + D-glucose (native glycogen from shellfish and rabbit liver) [Lee 1972, Lee 1973b, Lee 1970]; glycogen + H2O <=> glycogen + D-glucose (reverse reaction: incorporation of glucose into glycogen) [Lee 1972, Lee 1973b, Huijing 1970, Ryman 1971]; glycogen phosphorylase-limit dextrin + H2O <=> limit dextrin + D-glucose (best substrate) [Lee 1972]; glycogen phosphorylase-limit dextrin + H2O <=> limit dextrin + D-glucose (phi-dextrin) [Lee 1972, Lee 1973b, Ryman 1971]; substrate specificities [Lee 1972, Lee 1973b]; panose: not a substrate [Lee 1972]; phosphorylase beta-amylase limit dextrin + H2O <=> limit dextrin + D-glucose (limit dextrin, beta-phi-dextrin, derived from the action of beta-amylase on the phosphorylase limit dextrin) [Lee 1972, Lee 1973b]
Substrates and products in Saccharomyces cerevisiae: amylopectin + H2O <=> amylopectin + D-glucose (phi-dextrin, beta-dextrin and phi-beta-dextrin from amylopectin; product: partially debranched) [Lee 1973b]; amylopectin beta-dextrin + H2O -> ? [Lee 1973b]; glycogen + H2O <=> glycogen + D-glucose (reverse reaction: synthesis of (1, 6)-bound side chains, reincorporation of glucose into polysaccharide) [Lee 1973b]; glycogen phosphorylase limit dextrin + H2O -> ? [Lee 1973b]; amylopectin + H2O <=> amylopectin + D-glucose (slowly hydrolyzed) [Manners 1971, Lee 1970]; glycogen + H2O <=> glycogen + D-glucose (slowly hydrolyzed) [Manners 1971]; alpha-(1-6)-glucosyl cycloheptaamylose + H2O <=> cycloheptaamylose + D-glucose (6-alpha-glucosyl alpha-Schardinger dextrin, cyclodextrin; product: alpha-Schardinger dextrin) [Lee 1970]; D-glucose + maltooligosaccharide <=> maltooligosaccharide (maltotetraose and maltopentaose; product: branched) [Lee 1970]; amylopectin + H2O -> amylopectin + D-glucose [Ryman 1971]; 6-O-alpha-D-glucosyl cyclomaltoheptaose + H2O -> ? [Nakayama 2000, Nakayama 2001]; amylose -> cycloamylose (product: degree of polymerization between 11 and 50) [Yanase 2002]; cyclization reaction also occurs with starch [Yanase 2002]; glycogen + H2O -> ? (in addition to 1,6-glucosidase activity, also has some 1,4-glucosidase and transferase activities) [Teste 2000]; D-glucose-beta-cyclodextrin + H2O -> D-glucose + beta-cyclodextrin (most substrate is hydrolysed at 1 h and completely degraded at 5 h) [Min-Ho 2014]
KM in Saccharomyces cerevisiae: 1.6 mM for glycogen phosphorylase limit dextrin (phi-dextrin from shellfish glycogen) [Lee 1973b]; 3.8 mM for beta-amylase limit dextrin (beta-dextrin from shellfish glycogen) [Lee 1973b]; 4.3 mM for amylopectin beta-dextrin [Lee 1973b]; 15.9 mM for 6-O-alpha-D-glucosyl cyclomaltoheptaose (mutant E564Q, pH 6.5, 37°C) [Nakayama 2001]; 16.3 mM for 6-O-alpha-D-glucosyl cyclomaltoheptaose (wild type, pH 6.5, 37°C) [Nakayama 2001]; 16.6 mM for 6-O-alpha-D-glucosyl cyclomaltoheptaose (mutant D535N, pH 6.5, 37°C) [Nakayama 2001]; 19.3 mM for 6-O-alpha-D-glucosyl cyclomaltoheptaose (mutant D670N, pH 6.5, 37°C) [Nakayama 2001]
Specific activity in Saccharomyces cerevisiae: 3.85 µmol/min/mg [Tabata 1992]; 6 µmol/min/mg [Lee 1972, Lee 1973b, Lee 1970]; 8.4 µmol/min/mg [Lee 1972, Lee 1970]; 9.4 µmol/min/mg [Lee 1973a]; 4.8 µmol/min/mg [Huijing 1970]; 4.91 µmol/min/mg (pH 6.5, 37°C) [Nakayama 2000]
Variants in Saccharomyces cerevisiae: D1086N (loss of glucosidase activity) [Nakayama 2001]; D1147N (loss of glucosidase activity) [Nakayama 2001]; D535N (loss of transferase activity) [Nakayama 2001]; D670N (loss of transferase activity) [Nakayama 2001]; E564Q (loss of transferase activity) [Nakayama 2001]
Subunits in Saccharomyces cerevisiae: trimer [Lee 1972, Lee 1970, Ryman 1971]; trimer (glycogen debranching enzyme, three basic subunits, 1 * 122000, 1 * 85000, 1 * 70000, carboxymethylation prior to SDS-PAGE and gel electrophoresis in the presence of urea) [Lee 1972, Lee 1973a]; transferase and glucosidase activities are independent and located at different sites of the polypeptide chain [Nakayama 2001]; x * 70000, SDS-PAGE [Min-Ho 2014]
Molecular weight in Saccharomyces cerevisiae: 70000 Da (glycogen debranching enzyme, three basic subunits, 1 * 122000, 1 * 85000, 1 * 70000, carboxymethylation prior to SDS-PAGE and gel electrophoresis in the presence of urea) [Lee 1972, Lee 1973a]; 85000 Da (glycogen debranching enzyme, three basic subunits, 1 * 122000, 1 * 85000, 1 * 70000, carboxymethylation prior to SDS-PAGE and gel electrophoresis in the presence of urea) [Lee 1972, Lee 1973a]; 122000 Da (glycogen debranching enzyme, three basic subunits, 1 * 122000, 1 * 85000, 1 * 70000, carboxymethylation prior to SDS-PAGE and gel electrophoresis in the presence of urea) [Lee 1972, Lee 1973a]; 210000 Da (glycogen debranching enzyme, gel filtration and PAGE) [Lee 1972, Lee 1970]; 280000 Da [Lee 1972, Ryman 1971]; 280000 Da (glycogen debranching enzyme, sedimentation equilibrium) [Lee 1972, Lee 1970, Ryman 1971]; 280000 Da (glycogen debranching enzyme, SDS-PAGE) [Lee 1973a]; 70000 Da (x * 70000, SDS-PAGE) [Min-Ho 2014]; 640000 Da (gel filtration) [Min-Ho 2014]
pH optimum in Saccharomyces cerevisiae: 6-6.6 [Lee 1972, Lee 1970, Ryman 1971]
pH range in Saccharomyces cerevisiae: 5-8 (pH 5.0: about 25% of maximum activity, pH 8.0: about 40% of maximum activity) [Lee 1970]
Cloning in Saccharomyces cerevisiae: expressed in Escherichia coli BL21(DE3-RIL) cells [Min-Ho 2014]
Purification in Saccharomyces cerevisiae: glycogen debranching enzyme [Tabata 1992, Lee 1972, Lee 1973a, Lee 1973b, Huijing 1970, Lee 1970]; recombinant enzyme, expression in Escherichia coli, purification method via beta-cyclodextrin-immobilized sepharose 6B [Nakayama 2000]; partial [Teste 2000]; Ni-NTA column chromatography and gel filtration [Min-Ho 2014]
Application in Saccharomyces cerevisiae: synthesis (use of enzyme for industrial production of cycloamylose) [Yanase 2002]
Names used in Saccharomyces cerevisiae: glycogen debranching system (EC 3.2.1.33 found in mammals and yeast is in a single polypeptide chain containing two active centres. The other activity is similar to that of EC 2.4.1.25, 4-alpha-glucanotransferase, which acts on the glycogen phosphorylase limit dextrin chains to expose the single glucose residues, which the 6-alpha-glucosidase activity can hydrolyse. Together, these two activities constitute the glycogen debranching system) [Tabata 1992, Lee 1972, Lee 1973a, Lee 1973b, Huijing 1970, Lee 1970, Ryman 1971]; glycogen phosphorylase dextrin 6-glucanohydrolase [Manners 1971]; amyloglucosidase [Ryman 1971]; alpha-1,6-glucosidase [Min-Ho 2014]; GDE [Min-Ho 2014]; glycogen debranching enzyme (the enzyme shows alpha-1,6-glucosidase activity with the C-terminal domain) [Min-Ho 2014]

Protein in Saccharolobus solfataricus: treX (Q7LX99) [Park 2008, Nguyen 2014]; orf c06021 (P95868) (bifunctional amylo-1,6-glucosidase and 4-alpha-glucanotransferase) [Woo 2008]
Substrates and products in Saccharolobus solfataricus: 6-O-alpha-D-maltosyl-beta-cyclodextrin + H2O -> ? [Park 2008]; amylopectin + H2O -> maltose + ? [Park 2008]; branched cyclodextrin + H2O -> ? (the TreX protein has a specificity for hydrolysis of chains consisting of 6 glucose residues or longer) [Park 2008]; glycogen + H2O -> ? (preferred substrate) [Park 2008]; pullulan + H2O -> ? [Park 2008]; 6-O-alpha-maltotetraosyl-beta-cyclodextrin + H2O -> ? (the enzyme catalyzes both hydrolysis of alpha-1,6-glycosidic linkages and transglycosylation at relatively high (above 0.5 mM) substrate concentrations) [Nguyen 2014]; maltotetraosyl-alpha-1,6 maltoheptaose + H2O -> ? [Nguyen 2014]
Activators (+) in Saccharolobus solfataricus: DMSO (catalytic activity is promoted in the presence of DMSO. DMSO affects the oligomerization state, causing the enzyme dimers to associate into tetramers) [Park 2008]
KM in Saccharolobus solfataricus: for amylopectin (Km-values: 31.1 mg/ml at pH 5.5, 75°C, in absence of DMSO. 88.0 mg/ml at pH 5.5, 75°C, in presence of DMSO. 92.3 mg/ml at pH 6.5, 75°C, in absence of DMSO. 345 mg/ml at pH 5.5, 75°C, in presence of DMSO) [Park 2008]; 0.206 mM for 6-O-alpha-maltotetraosyl-beta-cyclodextrin (pH 5.5, 75°C) [Nguyen 2014]
kcat in Saccharolobus solfataricus: 0.48 s-1 for amylopectin (pH 6.5, 75°C, calculated as microMol maltose released from the substrate, in absence of DMSO) [Park 2008]; 0.923 s-1 for amylopectin (pH 5.5, 75°C, calculated as microMol maltose released from the substrate, in absence of DMSO) [Park 2008]; 7.57 s-1 for amylopectin (pH 5.5, 75°C, calculated as microMol maltose released from the substrate, in presence of DMSO) [Park 2008]; 17.35 s-1 for amylopectin (pH 5.5, 75°C, calculated as microMol maltose released from the substrate, in presence of DMSO) [Park 2008]; 2570 s-1 for 6-O-alpha-maltotetraosyl-beta-cyclodextrin (pH 5.5, 75°C) [Nguyen 2014]
kcat/KM in Saccharolobus solfataricus: catalytic efficiency (the kcat/Km ratio) increases as the degree of polymerization of branch chains rises [Nguyen 2014]
Function in Saccharolobus solfataricus: physiological function (the enzyme may be involved in glycogen metabolism in debranching and rearranging the side chain of the glycogen by both alpha-1,6-hydrolase and alpha-1,6-transferase activity) [Park 2008]
Variants in Saccharolobus solfataricus: D318A (sharp increasein alpha-1,4-transferase activity) [Woo 2008]; E94A (minor change in the amylo-1,6-glucosidase activity) [Woo 2008]
Subunits in Saccharolobus solfataricus: dimer (2 * 83000, the enzyme is mainly dimeric at pH 7.0, SDS-PAGE) [Park 2008]; dimer (2 * 93091, the enzyme is mainly dimeric at pH 7.0, calculated from sequence) [Park 2008]; tetramer (4 * 83000, the enzyme is mainly dimeric at pH 5.5-6.5, SDS-PAGE) [Park 2008]; tetramer (4 * 93091, the enzyme is mainly dimeric at pH 5.5-6.5, calculated from sequence) [Park 2008]
Molecular weight in Saccharolobus solfataricus: 83000 Da (2 * 83000, the enzyme is mainly dimeric at pH 7.0, SDS-PAGE) [Park 2008]; 83000 Da (4 * 83000, the enzyme is mainly dimeric at pH 5.5-6.5, SDS-PAGE) [Park 2008]; 93091 Da (2 * 93091, the enzyme is mainly dimeric at pH 7.0, calculated from sequence) [Park 2008]; 93091 Da (4 * 93091, the enzyme is mainly dimeric at pH 5.5-6.5, calculated from sequence) [Park 2008]; 141000 Da (dimeric enzyme form, analytical ultracentrfugation) [Park 2008]; 355000 Da (tetrameric enzyme form, analytical ultracentrfugation) [Park 2008]
pH optimum in Saccharolobus solfataricus: 5.5 [Park 2008]; 5.5 (assay at) [Nguyen 2014]
pH range in Saccharolobus solfataricus: 5-6.5 (pH 5.0: about 20% of maximal activity, pH 6.5: about 85% of maximal activity, pH 7.0: about 15% of maximal activity) [Park 2008]
Temperature optimum in Saccharolobus solfataricus: 75 °C [Park 2008]; 75 °C (assay at) [Nguyen 2014]
Temperature range in Saccharolobus solfataricus: 65-80 °C (65°C: about 45% of maximal activity, 80°C: about 80% of maximal activity) [Park 2008]
Crystal structure in Saccharolobus solfataricus: native dimer, native tetramer and the tetramer in complex with acarbose ligand covalently bound to residue D363, occupying subsites -1 to -3. Protein exhibits two different active-site configurations depending on its oligomeric state. The N-terminus of one subunit is located at the active site of the other molecule, resulting in a reshaping of the active site in the tetramer. This is accompanied by a large shift in the flexible loop of amino acids 399-416, creating connected holes inside the tetramer [Woo 2008]
Cloning in Saccharolobus solfataricus: expressed in Escherichia coli as a His-tagged protein [Park 2008]; expressed in Eschericha coli MC1061 [Nguyen 2014]
Names used in Saccharolobus solfataricus: SSO2094 (locus name) [Park 2008, Nguyen 2014]; TreX [Park 2008, Woo 2008, Nguyen 2014]

Protein in Sus scrofa: studied in [Yang 1992, Kylae-Puhju 2004, Makino 2006a, Watanabe 2006, Makino 2006b, Yamamoto 2007, Yamamoto 2009, Doi 2010]
Natural substrates and products in Sus scrofa: alpha-(1-6)-glucosyl cyclohexaamylose + H2O -> cyclohexaamylose + D-glucose [Doi 2010]
Substrates and products in Sus scrofa: glycogen limit dextrin + H2O -> ? [Kylae-Puhju 2004]; activity with glycogen, soluble starch, amylopektin and pullulan is less than 1% of the activity with phosphorylase limit dextrin [Makino 2006a]; phosphorylase limit dextrin + H2O -> ? (the purified enzyme has both maltooligosaccharide transferase and amylo-1,6-glucosidase activities within a single polypeptide chain, and the combination of these two activities removes the branches of phosphorylase limit dextrin) [Makino 2006a]; Glc-alpha-1,4-Glc-alpha-1,4-(Glc-alpha-1,6)-Glc-alpha-1,4-Glc-alpha-1,4-Glc-alpha-1,4-Glc-alpha-1,4-Glc-alpha-1,4-1-deoxy-1-[(2-pyridylamino)-D-glucitol] + H2O -> Glc-alpha-1,4-Glc-alpha-1,4-Glc-alpha-1,4-Glc-alpha-1,4-Glc-alpha-1,4-Glc-alpha-1,4-Glc-alpha-1,4-1-deoxy-1-[(2-pyridylamino)-D-glucitol] + D-glucose [Makino 2006b]; Glc-alpha-1,4-Glc-alpha-1,4-Glc-alpha-1,4-Glc-alpha-1,4-(Glc-alpha-1,6)Glc-alpha-1,4-Glc-alpha-1,4-Glc + H2O -> Glc-alpha-1,4-Glc-alpha-1,4-Glc-alpha-1,4-Glc-alpha-1,4-Glc-alpha-1,4-Glc-alpha-1,4-Glc + D-glucose (the substrate is hydrolyzed most rapidly) [Yamamoto 2007]; the alpha-1,6-glycosidic linkage of dextrins (Glc-alpha-1,4)m-(Glc-alpha-1,6)Glc-alpha-1,4-(Glc-alpha-1,4)n-1-deoxy-1-[2(pyridyl)amino]-D-glucitol with m equal 0 or n equal 0 can not be hydrolyzed by the enzyme, indicating that at least the two glycosyl residues sandwiching the isomaltosyl moiety are indispensable for hydrolysis by the GDE amylo-alpha-1,6-glucosidase activity [Yamamoto 2007]; Glcalpha1-4Glcalpha1-4Glcalpha1-4(Glcalpha1-6)Glcalpha1-4Glcalpha1-4Glcalpha1-4Glcalpha1-4-(1-deoxy-1-[(2-pyridyl)amino]-D-glucitol) + H2O -> Glcapha1-4Glcalpha1-4Glcalpha1-4Glcalpha1-4Glcalpha1-4Glcalpha1-4Glcalpha1-4-(1-deoxy-1-[(2-pyridyl)amino]-D-glucitol) + D-glucose [Yamamoto 2009]; Glcalpha1-6Glcalpha1-4Glcalpha1-4Glcalpha1-4Glcalpha1-4Glcalpha1-4GlcPA + H2O -> ? [Yamamoto 2009]; fluorogenic dextrins with non-reducing-end isomaltosyl residues, Glcalpha1-6Glcalpha1-4(Glcalpha1-4)nGlcPA, are not hydrolysed by the GDE amylo-alpha-1,6-glucosidase found in porcine liver [Yamamoto 2009]; 63-O-alpha-glucosyl-PA-maltotetraose + H2O -> maltotetraose + D-glucose [Doi 2010]
Activators (+) in Sus scrofa: Glcalpha1-6Glcalpha1-4Glcalpha1-4Glcalpha1-4Glcalpha1-4Glcalpha1-4GlcPA [Yamamoto 2009]
Inhibitors (-) in Sus scrofa: D-glucose (10% inhibition by 10 mM, 50% inhibition by 50 mM) [Makino 2006a]
Source tissue in Sus scrofa: muscle [Yang 1992, Doi 2010]; muscle (masseter and longissimus dorsi) [Kylae-Puhju 2004]; brain [Makino 2006a, Doi 2010]; liver [Watanabe 2006, Yamamoto 2007, Yamamoto 2009, Doi 2010]; skeletal muscle [Makino 2006b]
Subunits in Sus scrofa: monomer [Yang 1992]
Molecular weight in Sus scrofa: 170000 Da (gel filtration) [Makino 2006a]
pH optimum in Sus scrofa: 6 [Makino 2006a]
pH range in Sus scrofa: 5-7 (pH 5.0: about 25% of maximal activity, pH 5.5: about 70% of maximal activity, pH 6.5: about 60% of maximal activity, pH 7.0: about 20% of maximal activity) [Makino 2006a]
Temperature range in Sus scrofa: the activity of glycogen debranching enzyme decreases strongly when the temperature decreases from values of 39°C and 42°C, found just after slaughter to values of 4 and 15°C. The activity begins to fall at temperatures below 39°C and is almost zero when the temperature decreases to below 15°C [Kylae-Puhju 2004]
Purification in Sus scrofa: glycogen debranching enzyme [Yang 1992]; partially purified with ammonium sulfate precipitation, DEAE-Sephacryl gel filtration, Sephacryl S-300 gel filtration, and Super Q anion exchange column high performance liquid chromatography [Watanabe 2006, Makino 2006b]
Application in Sus scrofa: nutrition (the activity of the glycogen debranching enzyme may control the rate of glycogenolysis and glycolysis, but does not block rapid glycolysis and pH decrease when the temperature is high. This may be important in PSE (pale, soft, exudative) meat, where the pH decreases rapidly at high temperatures, but rapid cooling could limit the activity of glycogen debranching enzyme and thus glycogenolysis) [Kylae-Puhju 2004]
Names used in Sus scrofa: glycogen debranching system (EC 3.2.1.33 found in mammals and yeast is in a single polypeptide chain containing two active centres. The other activity is similar to that of EC 2.4.1.25, 4-alpha-glucanotransferase, which acts on the glycogen phosphorylase limit dextrin chains to expose the single glucose residues, which the 6-alpha-glucosidase activity can hydrolyse. Together, these two activities constitute the glycogen debranching system) [Yang 1992]; glycogen debranching enzyme [Kylae-Puhju 2004, Yamamoto 2009]; amylo-1,6-glucosidase [Makino 2006a]; dextrin 6-alpha-glucosidase [Watanabe 2006, Yamamoto 2009, Doi 2010]; GDE amylo-alpha-1,6-glucosidase (part of the 170000 Da multifunctional glycogen debranching enzyme (GDE)) [Watanabe 2006]; amylo-alpha-1,6-glucosidase (part of the glycogen debranching enzyme) [Makino 2006b]; glycogen phosphorylase limit dextrin alpha-1,6-glucohydrolase [Makino 2006b]; dextrin 6-alpha-glucosidase (part of the glycogen debranching enzyme, hydrolyzes dextrins with the structure Glc-alpha-1,4-(Glc-alpha-1,6)Glc-alpha-1,4-Glc to D-glucose and the corresponding pyridylamino-maltooligosaccharides) [Yamamoto 2007]; amylo-alpha-1,6-glucosidase activity [Yamamoto 2009]; GDE [Yamamoto 2009, Doi 2010]; amylo-alpha-1,6-glucosidase [Doi 2010]; glycogen debranching enzyme (exhibits 4-alpha-glucanotransferase and amylo-alpha-1,6-glucosidase activities) [Doi 2010]

Protein in Nostoc punctiforme: studied in [Choi 2009]
Natural substrates and products in Nostoc punctiforme: amylopectin + H2O -> amylopectin + D-glucose [Choi 2009]
Substrates and products in Nostoc punctiforme: maltodecaose + H2O -> ? [Choi 2009]; maltodecaosyl-alpha-(1,6)-beta-cyclodextrin + H2O -> ? [Choi 2009]; maltododecaose + H2O -> ? [Choi 2009]; maltoheptaosyl-alpha-(1,6)-beta-cyclodextrin + H2O -> ? [Choi 2009]; maltohexaosyl-alpha-(1,6)-beta-cyclodextrin + H2O -> ? [Choi 2009]; maltononaose + H2O -> ? [Choi 2009]; maltononaosyl-alpha-(1,6)-beta-cyclodextrin + H2O -> ? [Choi 2009]; maltooctaose + H2O -> ? [Choi 2009]; maltooctaosyl-alpha-(1,6)-beta-cyclodextrin + H2O -> ? [Choi 2009]; maltopentaosyl-alpha-(1,6)-beta-cyclodextrin + H2O -> ? [Choi 2009]; maltoundecaose + H2O -> ? [Choi 2009]; maltoundecaosyl-alpha-(1,6)-beta-cyclodextrin + H2O -> ? [Choi 2009]; NPDE exhibits hydrolysis activity toward both alpha-(1,6)- and alpha-(1,4)-glucosidic linkages, NPDE specifically liberates glucose from the reducing end, the catalytic efficiency of NPDE increases considerably upon using substrates that can occupy at least eight glycone subsites. Side chains shorter than maltooctaose in amylopectin are resistant to hydrolysis by NPDE [Choi 2009]
KM in Nostoc punctiforme: 0.51 mM for maltoundecaose (in 50 mM sodium phosphate buffer (pH 7.5) at 30°C) [Choi 2009]; 0.62 mM for maltododecaose (in 50 mM sodium phosphate buffer (pH 7.5) at 30°C) [Choi 2009]; 0.64 mM for maltodecaose (in 50 mM sodium phosphate buffer (pH 7.5) at 30°C) [Choi 2009]; 0.81 mM for maltononaose (in 50 mM sodium phosphate buffer (pH 7.5) at 30°C) [Choi 2009]
kcat in Nostoc punctiforme: 0.0205 s-1 for maltononaose (in 50 mM sodium phosphate buffer (pH 7.5) at 30°C) [Choi 2009]; 0.045 s-1 for maltodecaose (in 50 mM sodium phosphate buffer (pH 7.5) at 30°C) [Choi 2009]; 0.0452 s-1 for maltoundecaose (in 50 mM sodium phosphate buffer (pH 7.5) at 30°C) [Choi 2009]; 0.0478 s-1 for maltododecaose (in 50 mM sodium phosphate buffer (pH 7.5) at 30°C) [Choi 2009]
kcat/KM in Nostoc punctiforme: 0.0027 mM-1 s-1 for maltooctaose (in 50 mM sodium phosphate buffer (pH 7.5) at 30°C) [Choi 2009]; 0.0027 mM-1 s-1 for maltopentaosyl-alpha-(1,6)-beta-cyclodextrin (in 50 mM sodium phosphate buffer (pH 7.5) at 30°C) [Choi 2009]; 0.003 mM-1 s-1 for maltohexaosyl-alpha-(1,6)-beta-cyclodextrin (in 50 mM sodium phosphate buffer (pH 7.5) at 30°C) [Choi 2009]; 0.0145 mM-1 s-1 for maltoheptaosyl-alpha-(1,6)-beta-cyclodextrin (in 50 mM sodium phosphate buffer (pH 7.5) at 30°C) [Choi 2009]; 0.025 mM-1 s-1 for maltononaose (in 50 mM sodium phosphate buffer (pH 7.5) at 30°C) [Choi 2009]; 0.07 mM-1 s-1 for maltodecaose (in 50 mM sodium phosphate buffer (pH 7.5) at 30°C) [Choi 2009]; 0.077 mM-1 s-1 for maltododecaose (in 50 mM sodium phosphate buffer (pH 7.5) at 30°C) [Choi 2009]; 0.09 mM-1 s-1 for maltoundecaose (in 50 mM sodium phosphate buffer (pH 7.5) at 30°C) [Choi 2009]; 0.103 mM-1 s-1 for maltooctaosyl-alpha-(1,6)-beta-cyclodextrin (in 50 mM sodium phosphate buffer (pH 7.5) at 30°C) [Choi 2009]; 0.117 mM-1 s-1 for maltononaosyl-alpha-(1,6)-beta-cyclodextrin (in 50 mM sodium phosphate buffer (pH 7.5) at 30°C) [Choi 2009]; 0.173 mM-1 s-1 for maltoundecaosyl-alpha-(1,6)-beta-cyclodextrin (in 50 mM sodium phosphate buffer (pH 7.5) at 30°C) [Choi 2009]; 0.177 mM-1 s-1 for maltodecaosyl-alpha-(1,6)-beta-cyclodextrin (in 50 mM sodium phosphate buffer (pH 7.5) at 30°C) [Choi 2009]
Cloning in Nostoc punctiforme: expressed in Escherichia coli MC1061 cells [Choi 2009]
Purification in Nostoc punctiforme: Ni-NTA column chromatography [Choi 2009]
Names used in Nostoc punctiforme: glycogen debranching enzyme [Choi 2009]; NPDE [Choi 2009]

Protein in Mammalia: generally present in mammalian tissues [Lee 1972, Lee 1973a, Manners 1971, Ryman 1971]; studied in [Gillard 1980, Huijing 1970]
Natural substrates and products in Mammalia: glycogen phosphorylase-limit dextrin + H2O -> ? (phi-dextrin) [Lee 1972, Gillard 1980]; glycogen debranching system may be regarded as an integral part of the overall phosphorolytic pathway for the degradation of glycogen [Lee 1972]; glycogen debranching system, indirect debranching enzymes, is the dominant type of glycogen debranching mechanism, where glycogen is stored [Lee 1972]
Substrates and products in Mammalia: 63-alpha-glucosyl maltotetraose + H2O <=> maltotetraose + D-glucose (branched pentasaccharide "fast B5") [Lee 1972, Gillard 1980]; 63-alpha-maltotriosyl maltotetraose + H2O -> ? (branched heptasaccharide B7) [Lee 1972]; alpha-(1-6)-glucosyl cyclohexaamylose + H2O <=> cyclohexaamylose + D-glucose (6-alpha-glucosyl alpha-Schardinger dextrin, cyclodextrin; product: alpha-Schardinger dextrin) [Lee 1972, Gillard 1980, Manners 1971]; alpha-dextrin + H2O -> alpha-dextrin + D-glucose [Lee 1972, Manners 1971]; amylopectin + H2O -> amylopectin + D-glucose (slowly hydrolyzed) [Lee 1972]; glycogen + H2O <=> glycogen + D-glucose (reverse reaction: incorporation of glucose into glycogen) [Lee 1972, Huijing 1970, Ryman 1971]; glycogen phosphorylase-limit dextrin + H2O <=> limit dextrin + D-glucose (best substrate) [Lee 1972]; glycogen phosphorylase-limit dextrin + H2O <=> limit dextrin + D-glucose (phi-dextrin) [Lee 1972, Gillard 1980, Ryman 1971]; substrate specificities [Lee 1972]; pullulan: not a substrate [Lee 1972]; glycogen + H2O <=> glycogen + D-glucose [Gillard 1980]; 63-alpha-glucosyl maltotetraose + H2O <=> maltotetraose + D-glucose [Manners 1971, Ryman 1971]; amylopectin + H2O <=> amylopectin + D-glucose (slowly hydrolyzed) [Manners 1971]; glycogen + H2O <=> glycogen + D-glucose (slowly hydrolyzed) [Manners 1971]; glycogen phosphorylase-limit dextrin + H2O <=> limit dextrin + D-glucose [Manners 1971]; alpha-(1-6)-glucosyl cyclohexaamylose + H2O <=> cyclohexaamylose + D-glucose (6-alpha-glucosyl alpha-Schardinger dextrin, cyclodextrin) [Ryman 1971]; amylopectin + H2O -> amylopectin + D-glucose [Ryman 1971]
Inhibitors (-) in Mammalia: 1-S-dimethylarsino-1-thio-beta-D-glucanopyranoside (DATG, active site-directed irreversible inhibitor, inhibition: mechanism. Inactivation occurs with significant conformational change) [Gillard 1980]
Source tissue in Mammalia: erythrocyte [Lee 1972]; leukocyte [Lee 1972]; liver [Lee 1972, Ryman 1971]; muscle [Lee 1972, Gillard 1980, Lee 1973a, Huijing 1970, Ryman 1971]
Names used in Mammalia: glycogen debranching system (EC 3.2.1.33 found in mammals and yeast is in a single polypeptide chain containing two active centres. The other activity is similar to that of EC 2.4.1.25, 4-alpha-glucanotransferase, which acts on the glycogen phosphorylase limit dextrin chains to expose the single glucose residues, which the 6-alpha-glucosidase activity can hydrolyse. Together, these two activities constitute the glycogen debranching system) [Lee 1972, Gillard 1980, Lee 1973a, Huijing 1970, Ryman 1971]; glycogen phosphorylase dextrin 6-glucanohydrolase [Manners 1971]; amyloglucosidase [Ryman 1971]

References:
[Tabata 1992] Tabata, S.; Hizukuri, S. Properties of yeast debranching enzyme and its specificity toward branched cyclodextrins (1992), Eur. J. Biochem., 206, 345-348.
[Lee 1972] Lee, E.Y.C.; Whelan, W.J. Glycogen and starch debranching enzymes (1972), The Enzymes, 3rd Ed. (Boyer, P. D. , ed. ), 5, 191-234.
[Gillard 1980] Gillard, B.K.; White, R.C.; Zingaro, R.A.; Nelson, T.E. Amylo-1,6-glucosidase/4-alpha-glucanotransferase. Reaction of rabbit muscle debranching enzyme with an active site-directed irreversible inhibitor, 1-S-dimethylarsino-1-thio-beta-D-glucopyranoside (1980), J. Biol. Chem., 255, 8451-8457.
[Lee 1973a] Lee, E.Y.C.; Carter, J.H. Subunit structure of yeast and rabbit-muscle glucosidase-transferases (1973), FEBS Lett., 32, 78-80.
[Lee 1973b] Lee, E.Y.C.; Carter, J.H. Amylo-1,6-glucosidase/1,4-alpha-glucan: 1,4-alpha-glucan 4-alpha-glycosyltransferase: specificity toward polysaccharide substrates (1973), Arch. Biochem. Biophys., 154, 636-641.
[Manners 1971] Manners, D.J. Specificity of debranching enzymes (1971), Nature New Biol., 234, 150-151.
[Huijing 1970] Huijing, F.; Lee, E.Y.C.; Carter, J.H.; Whelan, W.J. Branching action of amylo-1,6-glucosidase/oligo-1,4->1,4-glucantransferase (1970), FEBS Lett., 7, 251-254.
[Lee 1970] Lee, E.Y.C.; Carter, J.H.; Nielsen, L.D.; Fischer, E.H. Purification and properties of yeast amylo-1,6-glucosidase-oligo-1,4 -> 1,4-glucantransferase (1970), Biochemistry, 9, 2347-2355.
[Ryman 1971] Ryman, B.E.; Whelan, W.J. New aspects of glycogen metabolism (1971), Adv. Enzymol. Relat. Areas Mol. Biol., 34, 285-443.
[Yang 1992] Yang, B.Z.; Ding, J.H.; Enghild, J.J.; Bao, Y.; Chen, Y.T. Molecular cloning and nucleotide sequence of cDNA encoding human muscle glycogen debranching enzyme (1992), J. Biol. Chem., 267, 9294-9299.
[Nakayama 2000] Nakayama, A.; Yamamoto, K.; Tabata, S. High expression of glycogen-debranching enzyme in Escherichia coli and its competent purification method (2000), Protein Expr. Purif., 19, 298-303.
[Yanase 2002] Yanase, M.; Takata, H.; Takaha, T.; Kuriki, T.; Smith, S.M.; Okada, S. Cyclization reaction catalyzed by glycogen debranching enzyme (EC 2.4.1.25/EC 3.2.1.33) and its potential for cycloamylose production (2002), Appl. Environ. Microbiol., 68, 4233-4239.
[Teste 2000] Teste, M.A.; Enjalbert, B.; Parrou, J.L.; Francois, J.M. The Saccharomyces cerevisiae YPR184w gene encodes the glycogen debranching enzyme (2000), FEMS Microbiol. Lett., 193, 105-110.
[Nakayama 2001] Nakayama, A.; Yamamoto, K.; Tabata, S. Identification of the catalytic residues of bifunctional glycogen debranching enzyme (2001), J. Biol. Chem., 276, 28824-28828.
[Kylae-Puhju 2004] Kylae-Puhju, M.; Ruusunen, M.; Puolanne, E. Activity of porcine muscle glycogen debranching enzyme in relation to pH and temperature (2004), Meat Sci., 69, 143-149.
[Makino 2006a] Makino, Y.; Omichi, K. Purification of glycogen debranching enzyme from porcine brain: evidence for glycogen catabolism in the brain (2006), Biosci. Biotechnol. Biochem., 70, 907-915.
[Watanabe 2006] Watanabe, Y.; Makino, Y.; Omichi, K. Activation of 4-alpha-glucanotransferase activity of porcine liver glycogen debranching enzyme with cyclodextrins (2006), J. Biochem., 140, 135-140.
[Makino 2006b] Makino, Y.; Omichi, K. Acceptor specificity of 4-alpha-glucanotransferases of mammalian glycogen debranching enzymes (2006), J. Biochem., 139, 535-541.
[Yamamoto 2007] Yamamoto, E.; Makino, Y.; Omichi, K. Active site mapping of amylo-alpha-1,6-glucosidase in porcine liver glycogen debranching enzyme using fluorogenic 6-O-alpha-glucosyl-maltooligosaccharides (2007), J. Biochem., 141, 627-634.
[Park 2008] Park, J.; Park, H.; Kang, H.; Hong, J.; Cha, H.; Woo, E.; Kim, J.; Kim, M.; Boos, W.; Lee, S.; Park, K. Oligomeric and functional properties of a debranching enzyme (TreX) from the archaeon Sulfolobus solfataricus P2 (2008), Biocatal. Biotransform., 26, 76-85.
[Woo 2008] Woo, E.J.; Lee, S.; Cha, H.; Park, J.T.; Yoon, S.M.; Song, H.N.; Park, K.H. Structural Insight into the Bifunctional Mechanism of the Glycogen-debranching Enzyme TreX from the Archaeon Sulfolobus solfataricus (2008), J. Biol. Chem., 283, 28641-28648.
[Choi 2009] Choi, J.; Lee, H.; Kim, Y.; Park, J.; Woo, E.; Kim, M.; Lee, B.; Park, K. Characterization of a novel debranching enzyme from Nostoc punctiforme possessing a high specificity for long branched chains (2009), Biochem. Biophys. Res. Commun., 378, 224-229.
[Yamamoto 2009] Yamamoto, E.; Watanabe, Y.; Makino, Y.; Omichi, K. Ispection of the activator binding site for 4-alpha-glucanotransferase in porcine liver glycogen debranching enzyme with fluorogenic dextrins (2009), J. Biochem., 145, 585-590.
[Doi 2010] Doi, S.; Makino, Y.; Omichi, K. Discrimination of porcine glycogen debranching enzyme isozymes by the ratios of their 4-alpha-glucanotransferase and amylo-alpha-1,6-glucosidase activities (2010), J. Biochem., 147, 851-856.
[Nguyen 2014] Nguyen, D.H.; Park, J.T.; Shim, J.H.; Tran, P.L.; Oktavina, E.F.; Nguyen, T.L.; Lee, S.J.; Park, C.S.; Li, D.; Park, S.H.; Stapleton, D.; Lee, J.S.; Park, K.H. The reaction kinetics and the effect of substrate transglycosylation catalyzed by TreX of Sulfolobus solfataricus on glycogen breakdown (2014), J. Bacteriol., 196, 1941-1949.
[Min-Ho 2014] Min-Ho, L.; Hyung-Nam, S.; Ji-Eun, C.; Lan, T.P.; Sunghoon, P.; Jong-Tae, P.; Eui-Jeon, W. Association of bi-functional activity in the N-terminal domain of glycogen debranching enzyme (2014), Biochem. Biophys. Res. Commun., 445, 107-112.